Left side:
- 1-hexanoyl-2-acyl-sn-glycero-3-phosphocholine: CHEBI:137403; formula C15H29NO8PR, charge 0; SMILES *C(=O)O[C@H](COC(=O)CCCCC)COP(=O)([O-])OCC[N+](C)(C)C
- H2O [water]: CHEBI:15377; formula H2O, charge 0; SMILES O
Right side:
- hexanoate: CHEBI:17120; formula C6H11O2, charge -1; SMILES CCCCCC(=O)[O-]
- a 2-acyl-sn-glycero-3-phosphocholine [2-acyl-sn-glycero-3-phosphocholine]: CHEBI:57875; formula C9H19NO7PR, charge 0; SMILES [1*]C(=O)O[C@H](CO)COP(=O)([O-])OCC[N+](C)(C)C
- H(+) [hydron]: CHEBI:15378; formula H, charge 1; SMILES [H+]
Reaction SMILES (left to right): *C(=O)O[C@H](COC(=O)CCCCC)COP(=O)([O-])OCC[N+](C)(C)C.[H]O[H]>>CCCCCC(=O)[O-].[1*]C(=O)O[C@H](CO)COP(=O)([O-])OCC[N+](C)(C)C.[H+]
Status: approved, chemically balanced.

Enzymes curated in Swiss-Prot (6 proteins, 4 organisms):
- Homo sapiens (Human): PLAAT3, Phospholipase A and acyltransferase 3 (P53816; physiological direction left-to-right; experimental; PMID:22605381); PLAAT2, Phospholipase A and acyltransferase 2 (Q9NWW9; physiological direction left-to-right; experimental; PMID:22605381); PLAAT4, Phospholipase A and acyltransferase 4 (Q9UL19; physiological direction left-to-right; experimental; PMID:22605381)
- Mus musculus (Mouse): Plaat3, Phospholipase A and acyltransferase 3 (Q8R3U1; physiological direction left-to-right; by similarity)
- Pongo abelii (Sumatran orangutan) (Pongo pygmaeus abelii): PLAAT3, Phospholipase A and acyltransferase 3 (Q5R611; physiological direction left-to-right; by similarity)
- Rattus norvegicus (Rat): Plaat3, Phospholipase A and acyltransferase 3 (P53817; physiological direction left-to-right; by similarity)

Literature: PMID:22605381, PMID:25383759

These participants make up RHEA:53496: 1-hexanoyl-2-acyl-sn-glycero-3-phosphocholine + H2O = hexanoate + a 2-acyl-sn-glycero-3-phosphocholine + H(+)
Gene Ontology function: GO:0008970 glycerophospholipid phospholipase A1 activity
Specific form of: a 1,2-diacyl-sn-glycero-3-phosphocholine + H2O = a 2-acyl-sn-glycero-3-phosphocholine + a fatty acid + H(+) (RHEA:18689)
